JAK/STAT pathway involving receptors lacking intrinsic tyrosine kinase activity: Upon ligand binding, transmembrane cytokine receptors multimerize, bringing receptor-associated JAKs into close physical proximity
Targeting the JAK/STAT pathway in solid tumors. Zoya Qureshy, et al. J Cancer Metastasis Treat. ;6:27. PMC7845926, F1

JAK/STAT pathway involving receptors lacking intrinsic tyrosine kinase activity: Upon ligand binding, transmembrane cytokine receptors multimerize, bringing receptor-associated JAKs into close physical proximity. Once activated via transphosphorylation, JAKs phosphorylate the cytoplasmic domain of the receptor to provide a docking site for STAT. The bound STATs are then phosphorylated and activated by JAKs. Activated STATs dimerize and translocate into the nucleus where act as transcription factors. Suppressors of cytokine signaling (SOCS) family of proteins inhibit JAK activation; cytokine-inducible SH2-containing protein (CIS) blocks the STAT docking site on the receptor; Protein inhibitor of activated STAT (PIAS) proteins inhibit STAT binding to promoter regions of target genes; and protein tyrosine phosphatase receptors (PTPRs) dephosphorylate STATs. JAKs: Janus kinases; STAT: signal transducer and activator of transcription

Possible Homo sapiens genes, matched automatically to the figure's text: JAK1, JAK2, JAK3, TYK2, CISH, STAT1, STAT5A, STAT6, STAT2, STAT3, STAT4, STAT5B
